Pathway: riboflavin biosynthesis
Organism: Histophilus somni (strain 2336) (Haemophilus somnus)

Class: Cofactor biosynthesis

Sub-pathway: 2-hydroxy-3-oxobutyl phosphate from D-ribulose 5-phosphate
Step 1 of 1: 3,4-dihydroxy-2-butanone 4-phosphate synthase, gene ribB (HSM_1983), UniProt B0UX44, EC 4.1.99.12
  D-ribulose 5-phosphate = (2S)-2-hydroxy-3-oxobutyl phosphate + formate + H(+) [RHEA:18457]
  Cofactors: Mg(2+), Mn(2+)
  Evidence for the pathway: by sequence model

Sub-pathway: 5-amino-6-(D-ribitylamino)uracil from GTP
Step 1 of 4: GTP cyclohydrolase-2, gene ribA (HSM_1520), UniProt B0UUP7, EC 3.5.4.25
  GTP + 4 H2O = 2,5-diamino-6-hydroxy-4-(5-phosphoribosylamino)-pyrimidine + formate + 2 phosphate + 3 H(+) [RHEA:23704]
  Cofactors: Zn(2+)
  Evidence for the pathway: by sequence model

Sub-pathway: riboflavin from 2-hydroxy-3-oxobutyl phosphate and 5-amino-6-(D-ribitylamino)uracil
Step 1 of 2: 6,7-dimethyl-8-ribityllumazine synthase, gene ribH (HSM_1299), UniProt B0UU22, EC 2.5.1.78
  (2S)-2-hydroxy-3-oxobutyl phosphate + 5-amino-6-(D-ribitylamino)uracil = 6,7-dimethyl-8-(1-D-ribityl)lumazine + phosphate + 2 H2O + H(+) [RHEA:26152]
  Evidence for the pathway: by sequence model
